SSR2: pathway-derived functional interactions
Reactome functional interaction network. Organism: Homo sapiens.

- SSR2 is acted on by [catalysis] SEC11A, SEC11C, SPCS1, SPCS2, SPCS3.
- SSR2 is acted on by [expression control] GABPA.
- SSR2 is functionally linked, without direction, to [same complex, shared input] FAU, RPL10, RPL10A, RPL11, RPL12, RPL13, RPL13A, RPL14, RPL15, RPL17, RPL18, RPL18A, RPL19, RPL21, RPL22, RPL23, RPL23A, RPL24, RPL26, RPL27, RPL27A, RPL28, RPL29, RPL3, RPL30, RPL31, RPL32, RPL34, RPL35, RPL35A, RPL36, RPL36A, RPL37, RPL37A, RPL38, RPL39, RPL4, RPL41, RPL5, RPL6, RPL7, RPL7A, RPL8, RPL9, RPLP0, RPLP1, RPLP2, RPS10, RPS11, RPS12, RPS13, RPS14, RPS15, RPS15A, RPS16, RPS17, RPS18, RPS19, RPS2, RPS20, RPS21, RPS23, RPS24, RPS25, RPS26, RPS27, RPS27A, RPS28, RPS29, RPS3, RPS3A, RPS4X, RPS4Y1, RPS5, RPS6, RPS7, RPS8, RPS9, RPSA, UBA52.
- SSR2 is functionally linked, without direction, to [same complex] DDOST, RPN1, RPN2, SEC61B, SEC61G, SSR1, SSR3, SSR4, TRAM1.
- SSR2 is functionally linked, without direction, to [shared input] SRP14, SRP19, SRP54, SRP68, SRP72, SRP9, SRPRA, SRPRB.